iACB23LX: Novel high-quality model of A. baumannii ATCC 17978 (BioModels MODEL2309120001): Biosynthesis of amino acids
Organism: Acinetobacter baumannii ATCC 17978
102 reactions and 123 genes.

1. Acetylornithine deacetylase (ACODA), EC 3.5.1.14, 3.5.1.16
   N2-Acetyl-L-ornithine + H2O → Acetate + Ornithine  (cytosol)
   Genes: YP_001085608.1

2. N-acetyl-L,L-diaminopimelate deacetylase (DAPDA), EC 3.5.1.47
   H2O + N6-Acetyl-LL-2,6-diaminoheptanedioate ⇌ LL-2,6-Diaminoheptanedioate + Acetate  (cytosol)
   Genes: YP_001085608.1

3. Diaminopimelate epimerase (DAPE), EC 5.1.1.7
   LL-2,6-Diaminoheptanedioate ⇌ Meso-2,6-Diaminoheptanedioate  (cytosol)
   Genes: YP_001085650.1

4. Diaminopimelate decarboxylase (DAPDC), EC 4.1.1.20
   Meso-2,6-Diaminoheptanedioate + H+ → CO2 + L-Lysine  (cytosol)
   Genes: YP_001083087.1 or YP_001085651.1

5. Ornithine carbamoyltransferase (OCBT), EC 2.1.3.3
   Carbamoyl phosphate + Ornithine ⇌ L-Citrulline + H+ + Phosphate  (cytosol)
   Genes: YP_001085009.2

6. Argininosuccinate synthase (ARGSS), EC 6.3.4.5
   L-Aspartate + ATP + L-Citrulline → AMP + N(omega)-(L-Arginino)succinate + H+ + Diphosphate  (cytosol)
   Genes: YP_001084102.1

7. Argininosuccinate lyase (ARGSL), EC 4.3.2.1
   N(omega)-(L-Arginino)succinate ⇌ L-Arginine + Fumarate  (cytosol)
   Genes: YP_001083336.1

8. Ornithine transacetylase (ORNTAC), EC 2.3.1.35
   N2-Acetyl-L-ornithine + L-Glutamate ⇌ N-Acetyl-L-glutamate + Ornithine  (cytosol)
   Genes: YP_001083758.1

9. Acetylglutamate kinase (ACGK), EC 2.7.2.8
   N-Acetyl-L-glutamate + ATP → N-Acetyl-L-glutamyl 5-phosphate + ADP  (cytosol)
   Genes: YP_001083922.2

10. N-acetyl-g-glutamyl-phosphate reductase (AGPR), EC 1.2.1.38
   N-Acetyl-L-glutamate 5-semialdehyde + NADP+ + Phosphate ⇌ N-Acetyl-L-glutamyl 5-phosphate + H+ + NADPH  (cytosol)
   Genes: YP_001084942.1

11. S-adenosylhomocysteine nucleosidase (AHCYSNS), EC 3.2.2.9
   S-Adenosyl-L-homocysteine + H2O → Adenine + S-Ribosyl-L-homocysteine  (cytosol)
   Genes: YP_001083121.1 or YP_001083823.1

12. L-Arogenate hydro-lyase (AROH), EC 4.2.1.51, 4.2.1.91
   L-Arogenate + H+ → CO2 + H2O + L-Phenylalanine  (cytosol)
   Genes: YP_001085302.1

13. Phenylalanine transaminase (PHETA1), EC 2.6.1.1, 2.6.1.5, 2.6.1.57, 2.6.1.9
   2-Oxoglutarate + L-Phenylalanine ⇌ L-Glutamate + Phenylpyruvate  (cytosol)
   Genes: YP_001083168.1 or YP_001083734.1 or YP_001084498.1 or YP_001085022.1 or YP_001085528.1 or YP_001086361.1

14. 2 aminoadipate transaminase (AATA), EC 2.6.1.39
   2 Oxoadipate + L-Glutamate ⇌ L 2 Aminoadipate + 2-Oxoglutarate  (cytosol)
   Genes: YP_001086428.1

15. Acetylornithine transaminase (ACOTA), EC 2.6.1.11
   N2-Acetyl-L-ornithine + 2-Oxoglutarate ⇌ N-Acetyl-L-glutamate 5-semialdehyde + L-Glutamate  (cytosol)
   Genes: YP_001084965.1

16. N-acetylglutamate synthase (ACGS), EC 2.3.1.1
   Acetyl-CoA + L-Glutamate → N-Acetyl-L-glutamate + CoA + H+  (cytosol)
   Genes: YP_001083128.1 or YP_001083758.1

17. L-alanine transaminase (ALATA_L), EC 2.6.1.2
   2-Oxoglutarate + L-Alanine ⇌ L-Glutamate + Pyruvate  (cytosol)
   Genes: YP_001084498.1

18. Aspartate transaminase (ASPTA), EC 2.6.1.1
   2-Oxoglutarate + L-Aspartate ⇌ L-Glutamate + Oxaloacetate  (cytosol)
   Genes: YP_001084498.1 or YP_001085528.1 or YP_001086361.1

19. Glutamine synthetase (GLNS), EC 6.3.1.2
   ATP + L-Glutamate + Ammonium → ADP + L-Glutamine + H+ + Phosphate  (cytosol)
   Genes: YP_001085165.1 or YP_001085373.1

20. Anthranilate synthase (ANS), EC 4.1.3.27
   Chorismate + L-Glutamine → Anthranilate + L-Glutamate + H+ + Pyruvate  (cytosol)
   Genes: YP_001083351.1 or YP_001085306.1 or YP_001085376.1

21. Anthranilate phosphoribosyltransferase (ANPRT), EC 2.4.2.18
   Anthranilate + 5-Phospho-alpha-D-ribose 1-diphosphate → Diphosphate + N-(5-Phospho-D-ribosyl)anthranilate  (cytosol)
   Genes: YP_001085306.1 or YP_001085380.1

22. Phosphoribosylanthranilate isomerase (irreversible) (PRAIi), EC 5.3.1.24
   N-(5-Phospho-D-ribosyl)anthranilate → 1-(2-Carboxyphenylamino)-1-deoxy-D-ribulose 5-phosphate  (cytosol)
   Genes: YP_001085884.1

23. Indole-3-glycerol-phosphate synthase (IGPS), EC 4.1.1.48
   1-(2-Carboxyphenylamino)-1-deoxy-D-ribulose 5-phosphate + H+ → C'-(3-Indolyl)-glycerol 3-phosphate + CO2 + H2O  (cytosol)
   Genes: YP_001085381.1

24. Tryptophan synthase (indoleglycerol phosphate) (TRPS1), EC 4.2.1.20
   C'-(3-Indolyl)-glycerol 3-phosphate + L-Serine → Glyceraldehyde 3-phosphate + H2O + L-Tryptophan  (cytosol)
   Genes: YP_001084721.2 or YP_001085878.2 or YP_001085883.1

25. Glyceraldehyde-3-phosphate dehydrogenase (GAPD), EC 1.2.1.12, 1.2.1.59
   Glyceraldehyde 3-phosphate + NAD+ + Phosphate ⇌ 3-Phospho-D-glyceroyl phosphate + H+ + NADH  (cytosol)
   Genes: YP_001085521.1

26. Phosphoglycerate kinase (PGK), EC 2.7.2.3
   3-Phospho-D-glycerate + ATP ⇌ 3-Phospho-D-glyceroyl phosphate + ADP  (cytosol)
   Genes: YP_001084572.1

27. Transaldolase (TALA), EC 2.2.1.2
   Glyceraldehyde 3-phosphate + Sedoheptulose 7-phosphate ⇌ D-Erythrose 4-phosphate + D-Fructose 6-phosphate  (cytosol)
   Genes: YP_001085094.1

28. 3-deoxy-D-arabino-heptulosonate 7-phosphate synthetase (DDPA), EC 2.5.1.54
   D-Erythrose 4-phosphate + H2O + Phosphoenolpyruvate → 2-Dehydro-3-deoxy-D-arabino-heptonate 7-phosphate + Phosphate  (cytosol)
   Genes: YP_001084693.1 or YP_001084937.1

29. 3-dehydroquinate synthase (DHQS), EC 4.2.3.4
   2-Dehydro-3-deoxy-D-arabino-heptonate 7-phosphate → 3-Dehydroquinate + Phosphate  (cytosol)
   Genes: YP_001086184.1

30. 3-dehydroquinate dehydratase, irreversible (DHQTi), EC 4.2.1.10
   3-Dehydroquinate → 3-Dehydroshikimate + H2O  (cytosol)
   Genes: YP_001084218.1 or YP_001084912.1 or YP_001085038.1

31. Shikimate dehydrogenase (SHK3Dr), EC 1.1.1.25, 1.1.1.282
   3-Dehydroshikimate + H+ + NADPH ⇌ NADP+ + Shikimate  (cytosol)
   Genes: YP_001086108.2

32. Shikimate kinase (SHKK), EC 2.7.1.71
   ATP + Shikimate → ADP + H+ + Shikimate 5-phosphate  (cytosol)
   Genes: YP_001086185.1

33. 3-phosphoshikimate 1-carboxyvinyltransferase (PSCVT), EC 2.5.1.19
   Phosphoenolpyruvate + Shikimate 5-phosphate ⇌ 5-O-(1-Carboxyvinyl)-3-phosphoshikimate + Phosphate  (cytosol)
   Genes: YP_001085301.1

34. Chorismate synthase (CHORS), EC 4.2.3.5
   5-O-(1-Carboxyvinyl)-3-phosphoshikimate → Chorismate + Phosphate  (cytosol)
   Genes: YP_001084723.2

35. Anthranilate synthase 2 (ANS2), EC 4.1.3.27
   Chorismate + Ammonium → Anthranilate + H2O + H+ + Pyruvate  (cytosol)
   Genes: YP_001083351.1 or YP_001085376.1

36. 2-aceto-2-hydroxybutanoate synthase (ACHBS), EC 2.2.1.6
   2-Oxobutanoate + H+ + Pyruvate → (S)-2-Aceto-2-hydroxybutanoate + CO2  (cytosol)
   Genes: YP_001083992.1 or (YP_001083598.1 and YP_001083599.1)

37. Acetolactate synthase (ACLS), EC 2.2.1.6
   H+ + 2 Pyruvate → (S)-2-Acetolactate + CO2  (cytosol)
   Genes: YP_001083992.1 or (YP_001083598.1 and YP_001083599.1)

38. Chorismate mutase (CHORM), EC 5.4.99.5
   Chorismate → Prephenate  (cytosol)
   Genes: YP_001085113.1 or YP_001085302.1

39. Prephenate dehydrogenase (PPND), EC 1.3.1.12
   NAD+ + Prephenate → 3-(4-Hydroxyphenyl)pyruvate + CO2 + NADH  (cytosol)
   Genes: YP_001085301.1

40. Tyrosine transaminase (TYRTA), EC 2.6.1.1, 2.6.1.5, 2.6.1.57, 2.6.1.9
   2-Oxoglutarate + L-Tyrosine ⇌ 3-(4-Hydroxyphenyl)pyruvate + L-Glutamate  (cytosol)
   Genes: YP_001083168.1 or YP_001083734.1 or YP_001084498.1 or YP_001085022.1 or YP_001085528.1 or YP_001086361.1

41. Tyrosine transaminase  irreversible (TYRTAi), EC 2.6.1.1, 2.6.1.5, 2.6.1.57, 2.6.1.9
   3-(4-Hydroxyphenyl)pyruvate + L-Glutamate → 2-Oxoglutarate + L-Tyrosine  (cytosol)
   Genes: YP_001083168.1 or YP_001083734.1 or YP_001085528.1

42. DABAAT, EC 2.6.1.76
   L-2,4-Diaminobutanoate + 2-Oxoglutarate → L-Aspartate 4-semialdehyde + L-Glutamate  (cytosol)
   Genes: YP_001085474.1

43. Aspartate-semialdehyde dehydrogenase (ASAD), EC 1.2.1.11
   L-Aspartate 4-semialdehyde + NADP+ + Phosphate ⇌ 4-Phospho-L-aspartate + H+ + NADPH  (cytosol)
   Genes: YP_001083484.1

44. Aspartate kinase (ASPK), EC 2.7.2.4
   L-Aspartate + ATP ⇌ 4-Phospho-L-aspartate + ADP  (cytosol)
   Genes: YP_001084174.1

45. Homoserine dehydrogenase  NADH   irreversible (HSDxi), EC 1.1.1.3
   L-Aspartate 4-semialdehyde + H+ + NADH → L-Homoserine + NAD+  (cytosol)
   Genes: YP_001083316.2 or YP_001084740.1

46. Homoserine dehydrogenase (NADPH) (HSDy), EC 1.1.1.3
   L-Homoserine + NADP+ ⇌ L-Aspartate 4-semialdehyde + H+ + NADPH  (cytosol)
   Genes: YP_001083316.2 or YP_001084740.1

47. Homoserine kinase (HSK), EC 2.7.1.39
   ATP + L-Homoserine → ADP + H+ + O-Phospho-L-homoserine  (cytosol)
   Genes: YP_001086236.1

48. Threonine synthase (THRS), EC 4.2.3.1
   H2O + O-Phospho-L-homoserine → Phosphate + L-Threonine  (cytosol)
   Genes: YP_001083315.2

49. L-threonine deaminase (THRD_L), EC 4.3.1.19
   L-Threonine → 2-Oxobutanoate + Ammonium  (cytosol)
   Genes: YP_001084945.1 or YP_001085415.1 or YP_001085805.1

50. Glutamate 5-kinase (GLU5K), EC 2.7.2.11
   ATP + L-Glutamate → ADP + L-Glutamate 5-phosphate  (cytosol)
   Genes: YP_001085517.2

51. Glutamate-5-semialdehyde dehydrogenase (G5SD), EC 1.2.1.41
   L-Glutamate 5-phosphate + H+ + NADPH → L-Glutamate 5-semialdehyde + NADP+ + Phosphate  (cytosol)
   Genes: YP_001083544.1

52. L-glutamate 5-semialdehyde dehydratase (spontaneous) (G5SADs)
   L-Glutamate 5-semialdehyde → 1-Pyrroline-5-carboxylate + H2O + H+  (cytosol)
   Genes: none (spontaneous)

53. Pyrroline-5-carboxylate reductase (P5CR), EC 1.5.1.2
   1-Pyrroline-5-carboxylate + 2 H+ + NADPH → NADP+ + L-Proline  (cytosol)
   Genes: YP_001083661.1 or YP_001084260.1

54. Pyrroline-5-carboxylate reductase(nadh) (P5CRx), EC 1.5.1.2, 1.5.99.8
   1-Pyrroline-5-carboxylate + 2 H+ + NADH → NAD+ + L-Proline  (cytosol)
   Genes: YP_001083661.1 or YP_001084260.1

55. Histidinol-phosphate transaminase (HSTPT), EC 2.6.1.9
   L-Glutamate + 3-(Imidazol-4-yl)-2-oxopropyl phosphate → 2-Oxoglutarate + L-Histidinol phosphate  (cytosol)
   Genes: YP_001083734.1

56. Glutamate synthase (NADPH) (GLUSy), EC 1.4.1.13
   2-Oxoglutarate + L-Glutamine + H+ + NADPH → 2 L-Glutamate + NADP+  (cytosol)
   Genes: YP_001085074.1 or YP_001085930.1 or (YP_001086181.1 and YP_001086182.1)

57. Isoleucine transaminase (ILETA), EC 2.6.1.42
   2-Oxoglutarate + L-Isoleucine ⇌ (S)-3-Methyl-2-oxopentanoate + L-Glutamate  (cytosol)
   Genes: YP_001085912.2

58. Leucine transaminase (LEUTA), EC 2.6.1.42, 2.6.1.6, 2.6.1.67
   2-Oxoglutarate + L-Leucine ⇌ 4-Methyl-2-oxopentanoate + L-Glutamate  (cytosol)
   Genes: YP_001085912.2

59. Phosphoserine transaminase (PSERT), EC 2.6.1.52
   3-Phosphohydroxypyruvate + L-Glutamate → 2-Oxoglutarate + O-Phospho-L-serine  (cytosol)
   Genes: YP_001085636.2

60. Isocitrate dehydrogenase (NADP) (ICDHyr), EC 1.1.1.42
   Isocitrate + NADP+ ⇌ 2-Oxoglutarate + CO2 + NADPH  (cytosol)
   Genes: YP_001085495.1 or YP_001085497.1

61. Succinyldiaminopimelate transaminase (SDPTA), EC 2.6.1.17
   2-Oxoglutarate + N-Succinyl-LL-2,6-diaminoheptanedioate ⇌ L-Glutamate + N-Succinyl-2-L-amino-6-oxoheptanedioate  (cytosol)
   Genes: YP_001084503.1

62. Valine transaminase (VALTA), EC 2.6.1.42, 2.6.1.6
   2-Oxoglutarate + L-Valine ⇌ 3-Methyl-2-oxobutanoate + L-Glutamate  (cytosol)
   Genes: YP_001086008.1

63. 2-isopropylmalate synthase (IPPS), EC 2.3.3.13
   3-Methyl-2-oxobutanoate + Acetyl-CoA + H2O → 3-Carboxy-3-hydroxy-4-methylpentanoate + CoA + H+  (cytosol)
   Genes: YP_001083529.1

64. Phosphoserine phosphatase (L-serine) (PSP_L), EC 3.1.3.3
   H2O + O-Phospho-L-serine → Phosphate + L-Serine  (cytosol)
   Genes: YP_001083472.1 or YP_001084989.1 or YP_001085516.1 or YP_001086377.1

65. Glycine hydroxymethyltransferase, reversible (GHMT2r), EC 2.1.2.1
   L-Serine + 5,6,7,8-Tetrahydrofolate ⇌ Glycine + H2O + 5,10-Methylenetetrahydrofolate  (cytosol)
   Genes: YP_001084099.1 or YP_001084223.1

66. Serine O-acetyltransferase (SERAT), EC 2.3.1.30
   Acetyl-CoA + L-Serine ⇌ O-Acetyl-L-serine + CoA  (cytosol)
   Genes: YP_001083151.1 or YP_001084437.1 or YP_001084493.1

67. Cysteine synthase (CYSS), EC 2.5.1.47, 2.5.1.65
   O-Acetyl-L-serine + Hydrogen sulfide → Acetate + L-Cysteine  (cytosol)
   Genes: YP_001083260.1 or YP_001083630.1

68. O-acetyl-L-serine sulfhydrylase (SLCYSS), EC 2.5.1.47
   O-Acetyl-L-serine + Thiosulfate → Acetate + S-Sulfo-L-cysteine + H+  (cytosol)
   Genes: YP_001083260.1 or YP_001083630.1

69. L-serine deaminase (SERD_L), EC 4.3.1.15, 4.3.1.17, 4.3.1.19
   L-Serine → Ammonium + Pyruvate  (cytosol)
   Genes: YP_001084364.1 or YP_001084945.1 or YP_001085415.1 or YP_001085805.1

70. Prephenate dehydratase (PPNDH), EC 4.2.1.51, 4.2.1.91
   H+ + Prephenate → CO2 + H2O + Phenylpyruvate  (cytosol)
   Genes: YP_001085302.1

71. Transketolase (TKT2), EC 2.2.1.1
   D-Erythrose 4-phosphate + D-Xylulose 5-phosphate ⇌ D-Fructose 6-phosphate + Glyceraldehyde 3-phosphate  (cytosol)
   Genes: YP_001084549.1 or (YP_001084003.1 and YP_001084004.1)

72. Transketolase (TKT1), EC 2.2.1.1
   Alpha-D-Ribose 5-phosphate + D-Xylulose 5-phosphate ⇌ Glyceraldehyde 3-phosphate + Sedoheptulose 7-phosphate  (cytosol)
   Genes: YP_001084549.1 or (YP_001084003.1 and YP_001084004.1)

73. Triose-phosphate isomerase (TPI), EC 5.3.1.1
   Dihydroxyacetone phosphate ⇌ Glyceraldehyde 3-phosphate  (cytosol)
   Genes: YP_001083396.1

74. Imidazole-glycerol-3-phosphate synthase (IG3PS), EC 2.4.2.-, 4.1.3.-
   L-Glutamine + 5-[(5-phospho-1-deoxyribulos-1-ylamino)methylideneamino]-1-(5-phosphoribosyl)imidazole-4-carboxamide → 5-Amino-1-(5-Phospho-D-ribosyl)imidazole-4-carboxamide + D-erythro-1-(Imidazol-4-yl)glycerol 3-phosphate + L-Glutamate + H+  (cytosol)
   Genes: YP_001086227.1 or YP_001086237.1

75. Imidazoleglycerol-phosphate dehydratase (IGPDH), EC 4.2.1.19
   D-erythro-1-(Imidazol-4-yl)glycerol 3-phosphate → H2O + 3-(Imidazol-4-yl)-2-oxopropyl phosphate  (cytosol)
   Genes: YP_001086226.1

76. Citrate synthase (CS), EC 2.3.3.1, 2.3.3.16, 2.3.3.3
   Acetyl-CoA + H2O + Oxaloacetate → Citrate + CoA + H+  (cytosol)
   Genes: YP_001085725.1

77. Aconitate hydratase (ACONT), EC 4.2.1.3
   Citrate ⇌ Isocitrate  (cytosol)
   Genes: YP_001083171.2 or YP_001083613.1 or YP_001085155.1

78. Cystathionine b-lyase (CYSTL), EC 4.4.1.8
   L-Cystathionine + H2O → L-Homocysteine + Ammonium + Pyruvate  (cytosol)
   Genes: YP_001086082.1

79. Methionine synthase (METS), EC 2.1.1.13
   5-Methyltetrahydrofolate + L-Homocysteine → L-Methionine + 5,6,7,8-Tetrahydrofolate  (cytosol)
   Genes: YP_001084005.1

80. Methionine adenosyltransferase (METAT), EC 2.5.1.6
   ATP + H2O + L-Methionine → S-Adenosyl-L-methionine + Phosphate + Diphosphate  (cytosol)
   Genes: YP_001084548.1

81. 5 methyltetrahydropteroyltriglutamate homocysteine S methyltransferase (MHPGLUT), EC 2.1.1.14
   L-Homocysteine + 5 Methyltetrahydropteroyltri L glutamate C25H36N8O12 → Tetrahydropteroyltri L glutamate C24H34N8O12 + L-Methionine  (cytosol)
   Genes: YP_001083779.1

82. Dihydroxy-acid dehydratase (2,3-dihydroxy-3-methylbutanoate) (DHAD1), EC 4.2.1.9
   (R)-2,3-Dihydroxy-3-methylbutanoate → 3-Methyl-2-oxobutanoate + H2O  (cytosol)
   Genes: YP_001084824.2 or YP_001084868.1 or YP_001086446.1

83. Dihydroxy-acid dehydratase (2,3-dihydroxy-3-methylpentanoate) (DHAD2), EC 4.2.1.9
   (R)-2,3-Dihydroxy-3-methylpentanoate → (S)-3-Methyl-2-oxopentanoate + H2O  (cytosol)
   Genes: YP_001084824.2 or YP_001084868.1 or YP_001086446.1

84. Dihydrodipicolinate reductase (NADH) reversible (DHDPRx_r), EC 1.3.1.26
   2,3-Dihydrodipicolinate + H+ + NADH → NAD+ + 2,3,4,5-Tetrahydrodipicolinate  (cytosol)
   Genes: YP_001086433.1

85. Tetrahydrodipicolinate succinylase (THDPS), EC 2.3.1.117
   H2O + Succinyl-CoA + 2,3,4,5-Tetrahydrodipicolinate → CoA + N-Succinyl-2-L-amino-6-oxoheptanedioate  (cytosol)
   Genes: YP_001085558.1

86. Dihydrodipicolinate reductase (NADPH) (DHDPRy), EC 1.3.1.26
   2,3-Dihydrodipicolinate + H+ + NADPH → NADP+ + 2,3,4,5-Tetrahydrodipicolinate  (cytosol)
   Genes: YP_001086433.1

87. Enolase (ENO), EC 4.2.1.11
   D-Glycerate 2-phosphate ⇌ H2O + Phosphoenolpyruvate  (cytosol)
   Genes: YP_001084927.1

88. Pyruvate kinase (PYK), EC 2.7.1.40
   ADP + H+ + Phosphoenolpyruvate → ATP + Pyruvate  (cytosol)
   Genes: YP_001083580.1

89. Histidinol dehydrogenase (HISTD), EC 1.1.1.23
   H2O + L-Histidinol + 2 NAD+ → 3 H+ + L-Histidine + 2 NADH  (cytosol)
   Genes: YP_001083733.1

90. Phosphoglycerate mutase (PGM), EC 5.4.2.1, 5.4.2.11, 5.4.2.12
   D-Glycerate 2-phosphate ⇌ 3-Phospho-D-glycerate  (cytosol)
   Genes: YP_001083307.1

91. Phosphoglycerate dehydrogenase (PGCD), EC 1.1.1.95
   3-Phospho-D-glycerate + NAD+ → 3-Phosphohydroxypyruvate + H+ + NADH  (cytosol)
   Genes: YP_001086151.1

92. Phosphoribosylpyrophosphate synthetase (PRPPS), EC 2.7.6.1
   ATP + Alpha-D-Ribose 5-phosphate ⇌ AMP + H+ + 5-Phospho-alpha-D-ribose 1-diphosphate  (cytosol)
   Genes: YP_001083869.1 or YP_001084810.1

93. ATP phosphoribosyltransferase (ATPPRT), EC 2.4.2.17
   ATP + 5-Phospho-alpha-D-ribose 1-diphosphate + 6 H+ → Diphosphate + 1-(5-Phosphoribosyl)-ATP  (cytosol)
   Genes: YP_001083732.1 or YP_001084210.1

94. Phosphoribosyl-ATP pyrophosphatase (PRATPP), EC 3.6.1.31
   H2O + 1-(5-Phosphoribosyl)-ATP → 3 H+ + Diphosphate + 1-(5-Phosphoribosyl)-AMP  (cytosol)
   Genes: YP_001083408.1

95. Phosphoribosyl-AMP cyclohydrolase (PRAMPC), EC 3.5.4.19
   H2O + 1-(5-Phosphoribosyl)-AMP → 1-(5-Phosphoribosyl)-5-[(5-phosphoribosylamino)methylideneamino]imidazole-4-carboxamide + 4 H+  (cytosol)
   Genes: YP_001083408.1

96. 1-(5-phosphoribosyl)-5-[(5-phosphoribosylamino)methylideneamino)imidazole-4-carboxamide isomerase (PRMICI), EC 5.3.1.16
   1-(5-Phosphoribosyl)-5-[(5-phosphoribosylamino)methylideneamino]imidazole-4-carboxamide ⇌ 5-[(5-phospho-1-deoxyribulos-1-ylamino)methylideneamino]-1-(5-phosphoribosyl)imidazole-4-carboxamide  (cytosol)
   Genes: YP_001086230.1

97. Ribose-5-phosphate isomerase (RPI), EC 5.3.1.6
   Alpha-D-Ribose 5-phosphate ⇌ D-Ribulose 5-phosphate  (cytosol)
   Genes: YP_001084944.1

98. Ribulose 5-phosphate 3-epimerase (RPE), EC 5.1.3.1
   D-Ribulose 5-phosphate ⇌ D-Xylulose 5-phosphate  (cytosol)
   Genes: YP_001083751.1

99. Succinyl-diaminopimelate desuccinylase (SDPDS), EC 3.5.1.18
   H2O + N-Succinyl-LL-2,6-diaminoheptanedioate → LL-2,6-Diaminoheptanedioate + Succinate  (cytosol)
   Genes: YP_001085818.1

100. (R)-2-Methylmalate hydro-lyase (2-methylmaleate-forming) (R03896)
   (R)-2-Methylmalate; ⇌ Citracona_c + H2O  (cytosol)
   Genes: YP_001083474.1 or YP_001083475.1

101. 3-methylmalate hydratase (CITCIb), EC 4.2.1.35
   Citracona_c + H2O ⇌ D-erythro-3-Methylmalate + 2 H+  (cytosol)
   Genes: YP_001083474.1 or YP_001083475.1

102. (2R,3S)-3-isopropylmalate hydro-lyase (2-isopropylmaleate-forming) (R10170)
   3-Carboxy-2-hydroxy-4-methylpentanoate → 3-Carboxy-3-hydroxy-4-methylpentanoate  (cytosol)
   Genes: YP_001083474.1 or YP_001083475.1